2010001M09Rik: innate immunity interactions
Curated in InnateDB. Organism: Mus musculus.

- 2010001M09Rik interacts with Ppp2ca (physical association). pull down, fibroblast, embryonic fibroblast cell line, PMID 17163575